Complex: LTA-LTB-LTBR complex
Species: Homo sapiens
Database: CORUM
Description: The binding of heterotrimeric lymphotoxin, LT alpha1 beta2, to the LTbeta receptor (LTbeta R), a member of the tumor necrosis factor receptor (TNFR) superfamily, induces nuclear factor kappaB (NF-kappaB) activation and cell death in HT29 adenocarcinoma cells.
Synonyms: Lymphotoxin beta receptor complex
Functions: tumor necrosis factor receptor superfamily complex; tumor necrosis factor receptor activity; cell surface receptor signaling pathway; activation of NF-kappaB-inducing kinase activity; tumor necrosis factor-mediated signaling pathway; regulation of apoptotic process; positive regulation of NF-kappaB transcription factor activity
Cell line: COS7 cells
Purification: coimmunoprecipitation
Reference: PMID 9122217

Subunits (3):
- LTBR (lymphotoxin beta receptor): Tumor necrosis factor receptor superfamily member 3
- LTA (lymphotoxin alpha): Lymphotoxin-alpha
- LTB (lymphotoxin beta): Lymphotoxin-beta
